Molybdopterin synthase catalytic subunit (moaE, PA3916); also called MPT synthase subunit 2, Molybdenum cofactor biosynthesis protein E, Molybdopterin-converting factor large subunit, Molybdopterin-converting factor subunit 2

Organism: Pseudomonas aeruginosa PAO1
General function: Involved in Mo-molybdopterin cofactor biosynthetic process
Specific function: Converts molybdopterin precursor Z to molybdopterin. This requires the incorporation of two sulfur atoms into precursor Z to generate a dithiolene group. The sulfur is provided by moaD

Reactions:
Cyclic pyranopterin monophosphate + Water + thiocarboxylated small subunit of molybdopterin synthase => 4 Hydrogen ion + 2 thiocarboxylated small subunit of molybdopterin synthase + Molybdopterin
Cyclic pyranopterin monophosphate + Copper + 2 MoaD Protein with thiocarboxylate => 5 Hydrogen ion + 2 MoaD Protein with carboxylate + Molybdopterin

Metabolites:
Copper; Cyclic pyranopterin monophosphate; Hydrogen ion; Molybdopterin; Water

Gene Ontology:
Process: cellular metabolic process; coenzyme biosynthetic process; coenzyme metabolic process; cofactor metabolic process; metabolic process; Mo-molybdopterin cofactor biosynthetic process